Possible Homo sapiens genes, matched automatically to the figure's text: SMAD3, CTNNB1, APC, SMAD4, TCF4
Possible Mus musculus genes, matched automatically to the figure's text: Bsp, Smad3, Ctnnb1, Apc, Smad4, Tcf4

Caption: The colorectal cancer (CRC) stem cell model. In the normal state, stem cells are located near the base of the crypt. Inactive Wnt signaling and activated transforming growth factor (TGF)-β signaling regulate cell growth and mitigate overactivation of cell cycle–related target genes. In hereditary colon cancer syndromes such as familial adenomatous polyposis, the Wnt signaling pathway is activated secondary to a functional abnormality in the adenomatous polyposis coli (APC) protein. The defect in this protein permits β-catenin to translocate to the nucleus to activate downstream transcription factors and growth-related targets. This likely occurs in CRC stem cells, resulting in the generation of many “preneoplastic” colon polyps. Disruption of TGF-β signaling via loss of β2-spectrin (β2SP), Smad4, or the type II receptor (TBRII) synergistically promotes CRC tumorigenesis, likely in stem cells. gsk3β—glycogen synthase kinase 3β; TBRI—type I receptor.
Paper: New Therapeutics Targeting Colon Cancer Stem Cells. Arun Thenappan, et al. Curr Colorectal Cancer Rep. ;5(4):209-209. PMC2818736, F1
Pathway figure: Colorectal cancer (CRC) stem cell model
